Diagram showing the mechanisms involved in D2R Beta-arrestin-dependent pathway-mediated ERK activation
Ubiquitination of GRK2 Is Required for the β-Arrestin-Biased Signaling Pathway of Dopamine D2 Receptors to Activate ERK Kinases. Haiping Liu, et al. Int J Mol Sci. 2023 Jun;24(12). PMC10298151, F7

Diagram showing the mechanisms involved in D2R β-arrestin-dependent pathway-mediated ERK activation. After stimulation with an agonist to activate the D2R β-arrestin signaling pathway, Mdm2 moves out of the nucleus to ubiquitinate GRK2, which is in an Src-dependent tyrosine phosphorylation state. Ubiquitinated GRK2 then translocates to the plasma membrane and interacts with activated D2R, followed by the phosphorylation of D2R and recruiting β-arrestin to mediate downstream ERK signal transduction

Possible Homo sapiens genes, matched automatically to the figure's text: GRK2, MDM2, SRC
